Left side:
- 1-hexadecanoyl-2-pentanoyl-sn-glycero-3-phosphocholine [1-palmitoyl-2-valeroyl-sn-glycero-3-phosphocholine]: CHEBI:77833; formula C29H58NO8P, charge 0; SMILES CCCCCCCCCCCCCCCC(=O)OC[C@H](COP(=O)([O-])OCC[N+](C)(C)C)OC(=O)CCCC
- H2O [water]: CHEBI:15377; formula H2O, charge 0; SMILES O
Right side:
- pentanoate [valerate]: CHEBI:31011; formula C5H9O2, charge -1; SMILES CCCCC(=O)[O-]
- 1-hexadecanoyl-sn-glycero-3-phosphocholine: CHEBI:72998; formula C24H50NO7P, charge 0; SMILES CCCCCCCCCCCCCCCC(=O)OC[C@@H](O)COP(=O)([O-])OCC[N+](C)(C)C
- H(+) [hydron]: CHEBI:15378; formula H, charge 1; SMILES [H+]
Reaction SMILES (left to right): CCCCCCCCCCCCCCCC(=O)OC[C@H](COP(=O)([O-])OCC[N+](C)(C)C)OC(=O)CCCC.[H]O[H]>>CCCCC(=O)[O-].CCCCCCCCCCCCCCCC(=O)OC[C@@H](O)COP(=O)([O-])OCC[N+](C)(C)C.[H+]
Status: approved, chemically balanced.

Enzymes curated in Swiss-Prot (5 proteins, 5 organisms):
- Homo sapiens (Human): PLA2G7, Platelet-activating factor acetylhydrolase (Q13093; physiological direction left-to-right; experimental; PMID:2040620)
- Bos taurus (Bovine): PLA2G7, Platelet-activating factor acetylhydrolase (Q28017; physiological direction left-to-right; by similarity)
- Canis lupus familiaris (Dog) (Canis familiaris): PLA2G7, Platelet-activating factor acetylhydrolase (Q28262; physiological direction left-to-right; by similarity)
- Cavia porcellus (Guinea pig): PLA2G7, Platelet-activating factor acetylhydrolase (P70683; physiological direction left-to-right; by similarity)
- Mus musculus (Mouse): Pla2g7, Platelet-activating factor acetylhydrolase (Q60963; physiological direction left-to-right; by similarity)

Literature: PMID:2040620

These participants make up RHEA:41199: 1-hexadecanoyl-2-pentanoyl-sn-glycero-3-phosphocholine + H2O = pentanoate + 1-hexadecanoyl-sn-glycero-3-phosphocholine + H(+)
